MNXR135025: L-Glutamate:ferredoxin oxidoreductase (transaminating)

Reaction: 2-oxoglutarate (MNXM1368744) + a reduced ferredoxin [iron-sulfur] cluster (MNXM169) + L-glutamine (MNXM37) = an oxidized ferredoxin [iron-sulfur] cluster (MNXM178) + 2 L-glutamate (MNXM741173)
Not balanced or not checked.
EC numbers: 1.4.7.1 (glutamate synthase (ferredoxin))

The same reaction in each source database:
- ModelSEED rxn05760 (L-Glutamate:ferredoxin oxidoreductase (transaminating)): 2 L-Glutamate + Oxidizedferredoxin = 2-Oxoglutarate + L-Glutamine + 2 H+ + Reducedferredoxin
